NAD+ NADP+ de novo biosynthesis

Source: MetaCrop pathway diagram (crop plants)

Processes:
1. L-aspartate [plastid] + FAD [plastid] => iminoaspartate [plastid] + FADH2 [plastid]
   catalysed by: L-aspartate oxidase (EC 1.4.3.16) [plastid]
2. dihydroxyacetone phosphate [plastid] + iminoaspartate [plastid] => quinolinate [plastid]
   catalysed by: quinolinate synthase [plastid]
3. quinolinate [plastid] <=> quinolinate [cytosol]
   stimulated by: quinolate transport [membrane]
4. PRPP [cytosol] + quinolinate [cytosol] => PP [cytosol] + nicotinate D-ribonucleotide [cytosol] + CO2 [cytosol]
   catalysed by: nicotinate-nucleotide diphosphorylase (carboxylating) (EC 2.4.2.19) [cytosol]
5. nicotinate D-ribonucleotide [cytosol] + ATP [cytosol] => PP [cytosol] + deamido-NAD+ [cytosol]
   catalysed by: nicotinate-nucleotide adenylyltransferase (EC 2.7.7.18) [cytosol]
6. ATP [cytosol] + NH3 [cytosol] + deamido-NAD+ [cytosol] => PP [cytosol] + NAD+ [cytosol] + AMP [cytosol]
   catalysed by: NAD(+) synthase (EC 6.3.1.5) [cytosol]
7. ATP [cytosol] + NAD+ [cytosol] => NADP+ [cytosol] + ADP [cytosol]
   catalysed by: NAD(+) kinase (EC 2.7.1.23) [cytosol]
